dolichyl D-mannosyl phosphate (Homo sapiens): relations recorded in Recon X
Pathway Commons derived these pairs by rule from the database's reactions. Any PMIDs belong to those reactions, and may not test the pair.

dolichyl D-mannosyl phosphate is produced from GDP-alpha-D-mannose(2-); dolichyl phosphate(2-).
dolichyl D-mannosyl phosphate is used to produce (alpha-D-mannosyl)5-beta-D-mannosyldiacetylchitobiosyldiphosphodolichol [PMID 11425794]; (alpha-D-mannosyl)6-beta-D-mannosyl-diacetylchitobiosyldiphosphodolichol [PMID 11420690]; (alpha-D-mannosyl)7-beta-D-mannosyl-diacetylchitobiosyldiphosphodolichol; alpha-Man-(1->2)-alpha-Man-(1->2)-alpha-Man-(1->3)-[alpha-Man-(1->2)-alpha-Man-(1->3)-[alpha-Man-(1->2)-alpha-Man-(1->6)]-alpha-Man-(1->6)]-beta-Man-(1->4)-beta-GlcNAc-(1->4)-alpha-GlcNAc(PP-Dol); dolichyl phosphate(2-) [PMID 8861954, 11226175, 11420690, 11425794, 15208306, 15623507 and 1 more].
dolichyl D-mannosyl phosphate reacts with (alpha-D-mannosyl)4-beta-D-mannosyldiacetylchitobiosyldiphosphodolichol [PMID 11425794]; (alpha-D-mannosyl)5-beta-D-mannosyldiacetylchitobiosyldiphosphodolichol [PMID 11420690]; (alpha-D-mannosyl)6-beta-D-mannosyl-diacetylchitobiosyldiphosphodolichol; (alpha-D-mannosyl)7-beta-D-mannosyl-diacetylchitobiosyldiphosphodolichol.